Regulon: vapB40 regulon
Species: Mycobacterium tuberculosis H37Rv
Database: Abasy Atlas
Regulator gene: antitoxin VapB40

Activated targets (1):
- vapB40, antitoxin VapB40: weak evidence
